Category: EGFR tyrosine kinase inhibitor resistance; PI3K-Akt signaling pathway
Organism: Homo sapiens
Source: CPAD, pathway category

Members (5):
ADAM17, INPPL1, LRIG1, REG4, TMPRSS11E